SOP4 (SGD:S000003728)
GO-CAM causal activity model. Organism: Saccharomyces cerevisiae S288C.

Annotated activities:
- SOP4 has no recorded molecular function [no data found: GO_REF:0000015]
- SOP4 acts in endoplasmic reticulum to Golgi vesicle-mediated transport [mutant phenotype: PMID 12230471]
Other statements:
- SOP4 (located in endoplasmic reticulum) [high throughput direct assay: PMID 26928762]
- SOP4 (located in membrane) [direct assay: PMID 12230471]